Possible Homo sapiens genes, matched automatically to the figure's text: DEPTOR, MTOR, EIF4E

Caption: Schematic diagram of miR-155 intercellular transport and activation of mTOR signaling pathway.
Paper: Tunneling Nanotubes Mediated microRNA-155 Intercellular Transportation Promotes Bladder Cancer Cells' Invasive and Proliferative Capacity. Jin Jin Lu, et al. Int J Nanomedicine. 2019;14:9731-9743. PMC6911338, F7
Pathway figure: Schematic diagram of miR-155 intercellular transport and activation of mTOR signaling pathway
